MYC
Type: protein
Organism: Homo sapiens
Identifier: P01106
Protein name: Myc proto-oncogene protein

Targets:
1. MYC up-regulates Proliferation (phenotype) (indirect). PMID 7882978, PMID 21408055, PMID 9552384
2. MYC stabilizes SIRT1 (indirect). PMID 26049753
3. MYC down-regulates the activity of BRD4. PMID 32482868
4. MYC down-regulates SMAD2 (indirect). PMID 11804592
5. MYC up-regulates the activity of DNMT3A by binding. PMID 19786833
6. MYC down-regulates the activity of SMAD3 by binding. PMID 11804592
7. MYC down-regulates the activity of YY1 by binding. PMID 8266081
8. MYC increases the expression of BCR by transcriptional regulation. PMID 26179066
9. MYC increases the expression of BCR-ABL (fusion protein) by transcriptional regulation. PMID 26179066
10. MYC increases the expression of CCNA2 by transcriptional regulation (indirect). PMID 12835716
11. MYC increases the expression of CCND1 by transcriptional regulation. PMID 12835716
12. MYC increases the expression of CCND2 by transcriptional regulation. PMID 7526316
13. MYC increases the expression of CCNE1 by transcriptional regulation (indirect). PMID 9188852
14. MYC increases the expression of CDC25A by transcriptional regulation. PMID 11154267
15. MYC increases the expression of CDK4 by transcriptional regulation. PMID 12835716
16. MYC increases the expression of CDK6 by transcriptional regulation (indirect). PMID 12835716
17. MYC increases the expression of CLK3 by transcriptional regulation. PMID 32453420
18. MYC increases the expression of CUL1 by transcriptional regulation. PMID 12835716
19. MYC increases the expression of DHODH by transcriptional regulation. PMID 18628958
20. MYC up-regulates the quantity of ENO1 by transcriptional regulation. PMID 10823814
21. MYC up-regulates the quantity of Enolase (protein family) by transcriptional regulation. PMID 10823814
22. MYC increases the expression of FUT3 by transcriptional regulation (indirect). PMID 22547830
23. MYC increases the expression of GLS by transcriptional regulation (indirect). PMID 19219026
24. MYC up-regulates the quantity of HK2 by transcriptional regulation. PMID 17785433
25. MYC increases the expression of HNRNPA1 by transcriptional regulation. PMID 20010808
26. MYC increases the expression of HNRNPA2B1 by transcriptional regulation. PMID 20010808
27. MYC up-regulates the quantity of Hexokinase (protein family) by transcriptional regulation. PMID 17785433
28. MYC increases the expression of IMPDH1 by transcriptional regulation. PMID 18628958
29. MYC increases the expression of IMPDH2 by transcriptional regulation. PMID 18677108, PMID 18628958
30. MYC up-regulates the quantity of LDHA by transcriptional regulation (indirect). PMID 9192621
31. MYC increases the expression of MTFP1 by transcriptional regulation. PMID 41663153
32. MYC increases the expression of MYCT1 by transcriptional regulation. PMID 11909865
33. MYC increases the expression of NFE2L2 by transcriptional regulation (indirect). PMID 29731393
34. MYC increases the expression of PFK (protein family) by transcriptional regulation. PMID 10823814
35. MYC up-regulates the quantity of PFKM by transcriptional regulation. PMID 10823814
36. MYC increases the expression of PPAT by transcriptional regulation. PMID 18628958
37. MYC increases the expression of PRPS2 by transcriptional regulation. PMID 18677108
38. MYC increases the expression of PTBP1 by transcriptional regulation. PMID 20010808
39. MYC increases the expression of SHMT1 by transcriptional regulation. PMID 18628958
40. MYC increases the expression of SHMT2 by transcriptional regulation. PMID 18628958
41. MYC increases the expression of SIRT2 by transcriptional regulation (indirect). PMID 23175188
42. MYC increases the expression of SLC1A5 by transcriptional regulation. PMID 41663153
43. MYC up-regulates the quantity of SLC2A1 by transcriptional regulation. PMID 10823814
44. MYC increases the expression of ST3GAL1 by transcriptional regulation (indirect). PMID 22547830
45. MYC increases the expression of ST3GAL3 by transcriptional regulation (indirect). PMID 22547830
46. MYC increases the expression of ST3GAL4 by transcriptional regulation (indirect). PMID 22547830
47. MYC increases the expression of SURF1 by transcriptional regulation (indirect). PMID 10858544
48. MYC increases the expression of TYMS by transcriptional regulation. PMID 18677108
49. MYC increases the expression of UBTF by transcriptional regulation. PMID 15282543
50. MYC increases the expression of USP22 by transcriptional regulation (indirect). PMID 26049753
51. MYC increases the expression of VEGFA by transcriptional regulation (indirect). PMID 12368264
52. MYC represses the expression of CDKN1A by transcriptional regulation. PMID 12835716, PMID 20551174
53. MYC represses the expression of CDKN1B by transcriptional regulation (indirect). PMID 11313917
54. MYC represses the expression of CDKN2A by transcriptional regulation. PMID 12835716, PMID 20551174
55. MYC represses the expression of CDKN2B by transcriptional regulation (indirect). PMID 12835716
56. MYC represses the expression of DKK1 by transcriptional regulation (indirect). PMID 17485441
57. MYC represses the expression of HECTD4 by transcriptional regulation. PMID 32814769
58. MYC represses the expression of HLA-A by transcriptional regulation (indirect). PMID 8206526
59. MYC represses the expression of HLA-B by transcriptional regulation (indirect). PMID 8206526
60. MYC represses the expression of HLA-C by transcriptional regulation (indirect). PMID 8206526
61. MYC represses the expression of HLA-E by transcriptional regulation (indirect). PMID 8206526
62. MYC represses the expression of HLA-F by transcriptional regulation (indirect). PMID 8206526
63. MYC represses the expression of HLA-G by transcriptional regulation (indirect). PMID 8206526
64. MYC represses the expression of ITGA7 by transcriptional regulation (indirect). PMID 14525975
65. MYC represses the expression of MYCBP2 by transcriptional regulation. PMID 32814769
66. MYC represses the expression of PRODH by transcriptional regulation (indirect). PMID 22615405
67. MYC represses the expression of SFRP1 by transcriptional regulation (indirect). PMID 17485441
68. MYC represses the expression of miR-23a (microRNA) by transcriptional regulation. PMID 19219026
69. MYC represses the expression of miR-23b (microRNA) by transcriptional regulation. PMID 16731620